Pathway figure: Th-17 cells and IL-17 in the metastatic spread of breast cancer: As a means of prognosis and therapeutic target
Paper: The role of Th-17 cells and IL-17 in the metastatic spread of breast cancer: As a means of prognosis and therapeutic target. Tewodros Shibabaw, et al. Front Immunol. 2023;14:1094823. PMC10040566, F3
Text mining of the figure suggests these Mus musculus genes: Il17ra, Act1, Traf6, Tab2, Tab3

Caption: Diagram summarizing the mechanism of the IL-17A/NF-kB pathway in breast cancer metastasis and other organs like the brain. IL-17A can be secreted by breast cancer (BC) cells and many cells in the breast cancer microenvironment such as tumor-associated macrophages, cancer-associated fibroblasts, Th-17 cell, γδT cells, and endothelial cells. In turn, IL-17 and other Th-17 derived cytokines influence the tumor microenvironment by directly promoting transformed cell properties and the nearby stromal cell activity. IL-17A binds with IL-17RA–IL-17RC receptor and transduces signaling via the adaptor protein nuclear factor (NF)-k activator (Act1). Many IL-17 target genes contain the promoter’s region that binds with NF-kB. In turn, the NF-kB signal pathway tend to be activated and promote the expression of genes encoded for angiogenesis and metastasis. The major steps of bone metastatic BC include extravasation, circulatory journey, extravasation in distant sites, and ultimately metastatic colonization of bone or other target organs (brain, lung, and liver).
